Pathway: peptidoglycan biosynthesis
Organism: Streptococcus pneumoniae serotype 4 (strain ATCC BAA-334 / TIGR4)

Class: Cell wall biogenesis

Member: D-alanine--D-alanine ligase, gene ddl (SP_1671), UniProt P0CB57, EC 6.3.2.4
  2 D-alanine + ATP = D-alanyl-D-alanine + ADP + phosphate + H(+) [RHEA:11224]
  Cofactors: Mg(2+), Mn(2+)
  Location: Cytoplasm
  Function: Cell wall formation.
  Evidence for the pathway: by sequence model
Member: Phospho-N-acetylmuramoyl-pentapeptide-transferase, gene mraY (SP_0337), UniProt P0CB59, EC 2.7.8.13
  UDP-N-acetyl-alpha-D-muramoyl-L-alanyl-gamma-D-glutamyl-L-lysyl-D-alanyl-D-alanine + di-trans,octa-cis-undecaprenyl phosphate = Mur2Ac(oyl-L-Ala-gamma-D-Glu-L-Lys-D-Ala-D-Ala)-di-trans,octa-cis-undecaprenyl diphosphate + UMP [RHEA:21920]
  Cofactors: Mg(2+)
  Location: Cell membrane; Multi-pass membrane protein
  Evidence for the pathway: by sequence model
Member: UDP-N-acetylglucosamine 1-carboxyvinyltransferase 1, gene murA1 (SP_1966), UniProt Q97NQ4, EC 2.5.1.7
  phosphoenolpyruvate + UDP-N-acetyl-alpha-D-glucosamine = UDP-N-acetyl-3-O-(1-carboxyvinyl)-alpha-D-glucosamine + phosphate [RHEA:18681]
  Location: Cytoplasm
  Function: Cell wall formation. Adds enolpyruvyl to UDP-N-acetylglucosamine.
  Evidence for the pathway: by sequence model
Member: UDP-N-acetylglucosamine 1-carboxyvinyltransferase 2, gene murA2 (SP_1081), UniProt Q97QW6, EC 2.5.1.7
  phosphoenolpyruvate + UDP-N-acetyl-alpha-D-glucosamine = UDP-N-acetyl-3-O-(1-carboxyvinyl)-alpha-D-glucosamine + phosphate [RHEA:18681]
  Location: Cytoplasm
  Evidence for the pathway: by sequence model
Member: UDP-N-acetylenolpyruvoylglucosamine reductase, gene murB (SP_1390), UniProt P65466, EC 1.3.1.98
  UDP-N-acetyl-alpha-D-muramate + NADP(+) = UDP-N-acetyl-3-O-(1-carboxyvinyl)-alpha-D-glucosamine + NADPH + H(+) [RHEA:12248]
  Cofactors: FAD
  Location: Cytoplasm
  Evidence for the pathway: by sequence model
Member: UDP-N-acetylmuramate--L-alanine ligase, gene murC (SP_1521), UniProt Q97PS8, EC 6.3.2.8
  UDP-N-acetyl-alpha-D-muramate + L-alanine + ATP = UDP-N-acetyl-alpha-D-muramoyl-L-alanine + ADP + phosphate + H(+) [RHEA:23372]
  Location: Cytoplasm
  Function: Cell wall formation.
  Evidence for the pathway: by sequence model
Member: UDP-N-acetylmuramoylalanine--D-glutamate ligase, gene murD (SP_0688), UniProt Q97RU8, EC 6.3.2.9
  UDP-N-acetyl-alpha-D-muramoyl-L-alanine + D-glutamate + ATP = UDP-N-acetyl-alpha-D-muramoyl-L-alanyl-D-glutamate + ADP + phosphate + H(+) [RHEA:16429]
  Location: Cytoplasm
  Function: Cell wall formation. Catalyzes the addition of glutamate to the nucleotide precursor UDP-N-acetylmuramoyl-L-alanine (UMA).
  Evidence for the pathway: by sequence model
Member: UDP-N-acetylmuramoyl-L-alanyl-D-glutamate--L-lysine ligase, gene murE (SP_1530), UniProt Q97PS1, EC 6.3.2.7
  UDP-N-acetyl-alpha-D-muramoyl-L-alanyl-D-glutamate + L-lysine + ATP = UDP-N-acetyl-alpha-D-muramoyl-L-alanyl-gamma-D-glutamyl-L-lysine + ADP + phosphate + H(+) [RHEA:17969]
  Location: Cytoplasm
Member: UDP-N-acetylglucosamine--N-acetylmuramyl-(pentapeptide) pyrophosphoryl-undecaprenol N-acetylglucosamine transferase, gene murG (SP_0689), UniProt P0CB60, EC 2.4.1.227
  Mur2Ac(oyl-L-Ala-gamma-D-Glu-L-Lys-D-Ala-D-Ala)-di-trans,octa-cis-undecaprenyl diphosphate + UDP-N-acetyl-alpha-D-glucosamine = beta-D-GlcNAc-(1->4)-Mur2Ac(oyl-L-Ala-gamma-D-Glu-L-Lys-D-Ala-D-Ala)-di-trans,octa-cis-undecaprenyl diphosphate + UDP + H(+) [RHEA:23192]
  Location: Cell membrane; Peripheral membrane protein; Cytoplasmic side
  Evidence for the pathway: by sequence model
Member: Glutamate racemase, gene murI (SP_1881), UniProt P63640, EC 5.1.1.3
  L-glutamate = D-glutamate [RHEA:12813]
  Evidence for the pathway: by sequence model
Member: Penicillin-binding protein 1A, gene ponA (SP_0369), UniProt Q04707, EC 2.4.99.28, 3.4.16.4
  [GlcNAc-(1->4)-Mur2Ac(oyl-L-Ala-gamma-D-Glu-L-Lys-D-Ala-D-Ala)](n)-di-trans,octa-cis-undecaprenyl diphosphate + beta-D-GlcNAc-(1->4)-Mur2Ac(oyl-L-Ala-gamma-D-Glu-L-Lys-D-Ala-D-Ala)-di-trans,octa-cis-undecaprenyl diphosphate = [GlcNAc-(1->4)-Mur2Ac(oyl-L-Ala-gamma-D-Glu-L-Lys-D-Ala-D-Ala)](n+1)-di-trans,octa-cis-undecaprenyl diphosphate + di-trans,octa-cis-undecaprenyl diphosphate + H(+) [RHEA:23708]
  Preferential cleavage: (Ac)2-L-Lys-D-Ala-|-D-Ala. Also transpeptidation of peptidyl-alanyl moieties that are N-acyl substituents of D-alanine.
  Location: Secreted
